Pathway figure: Metabolic reconstruction of H
Paper: Hamiltonella defensa, genome evolution of protective bacterial endosymbiont from pathogenic ancestors. Patrick H. Degnan, et al. Proc Natl Acad Sci U S A. 2009 Jun 2;106(22):9063-9068. PMC2690004, F3
Candidate Homo sapiens genes, from OCR of the figure and alias matching: PTS, APC, FES

Caption: Metabolic reconstruction of H. defensa indicates that it can complete glycolysis, the tricarboxylic acid (TCA) cycle, and the pentose phosphate pathway, in addition to producing both prymidines and purines. Essential (red) and nonessential (green) amino acids are either synthesized de novo or imported by a substrate-specific transporter. Most vitamins and cofactors (blue) are synthesized, although pantothenate and thiamin must be imported. Circles indicate genes in a particular pathway that are present (filled) or absent (open). *Putative “polar” amino acid transporter may transport histidine or threonine.
